BCAR1 (breast cancer anti-estrogen resistance 1)
Signalling relations curated in SPIKE. Organism: Homo sapiens.

Member of: focal adhesion (complex)
Upstream: CASP3 inhibits (-) BCAR1 by proteolytic processing [Lesay 2001, PMID 11447317] [Shim 2001, PMID 11511102]
Upstream: PTK2 activates (+) BCAR1. Extracted automatically from Kegg XML filespath:hsa04510 [Schlaepfer 1997, PMID 9148935]
Upstream: PXN activates (+) BCAR1. Extracted automatically from Kegg XML filespath:hsa04510
Upstream: LYN activates (+) BCAR1 by phosphorylation [Mani 1997, PMID 9020138]
Upstream: SRC regulates (effect not stated) BCAR1 by phosphorylation [Dail 2004, PMID 15272013]
Upstream: ABL1 regulates (effect not stated) BCAR1 by phosphorylation [ 0, PMID 7780740] [Colicelli 2010, PMID 20841568]
Downstream: BCAR1 activates (+) Cell motility [Tikhmyanova 2010, PMID 19937461]
Downstream: BCAR1 activates (+) CRK. Extracted automatically from Kegg XML filespath:hsa04510
Interacts with: EFS (IP) [PMID 16169070]; EGFR (Y2H) [PMID 17145710]; E2F2 (IP) [PMID 16169070]; LYN [PMID 9020138]; SRCIN1 (IP) [PMID 14657239]; CRKL [PMID 8943292]; CRK [PMID 8943292]; SLK [PMID 17474147]; FXYD6 (IP) [PMID 16169070]; PTPN12 [PMID 9285683]; PTPN1 (IP) [PMID 9407132]; PTK2 [PMID 9285683, 10092764]; PPP5C (Y2H) [PMID 16169070]; HSPA5 (IP) [PMID 16169070]; HNRNPL (Y2H) [PMID 16169070]; PPP1R15A (IP) [PMID 16169070]; IKBKG [PMID 14743216]; AHSA1 (IP) [PMID 14657239]; FYN (IP) [PMID 9020138, 16713569, 17474147]; ACTB [PMID 18164686]; SFN [PMID 15778465]; HCK [PMID 9020138]; TUBA4A (Y2H) [PMID 16169070, 17145710]; TNFRSF1B [PMID 14743216]; TRIP6 (IP) [PMID 16713569]
Interacts with: NPHP1 (IP) [PMID 16713569]; MMP14 [PMID 18164686]; TNS3 [PMID 19732724]; VPS11 (IP) [PMID 16169070]